MNXR184607: reaction in the MetaNetX namespace

Reaction: formaldehyde (MNXM1364673) + kaempferol (MNXM1672) + Flavin (MNXM729101) + H2O (WATER) = kaempferide (MNXM4628) + Reduced flavin (MNXM728242) + O2 (MNXM735438)
Not balanced or not checked.
Compounds:
- formaldehyde (MNXM1364673; chebi:16842), CH2O, charge 0, SMILES [H]C([H])=O
- kaempferol (MNXM1672; chebi:58573), C15H9O6, charge -1, SMILES O=C1C([O-])=C(C2=CC=C(O)C=C2)OC2=C1C(O)=CC(O)=C2
- Flavin (MNXM729101; seedM:cpd11630), C12H9N4O2*, charge 0, SMILES [*]N1C2=CC(C)=C(C)C=C2N=C2C(=O)NC(=O)N=C21
- H2O (WATER; mnx:WATER), H2O, charge 0, SMILES [H]O[H]
- kaempferide (MNXM4628; chebi:58925), C16H11O6, charge -1, SMILES COC1=CC=C(C2=C([O-])C(=O)C3=C(C=C(O)C=C3O)O2)C=C1
- Reduced flavin (MNXM728242; seedM:cpd21035), C12H11N4O2*, charge 0, SMILES [*]N1C2=CC(C)=C(C)C=C2NC2C(=O)NC(=O)N=C21
- O2 (MNXM735438; chebi:15379), O2, charge 0, SMILES O=O

The same reaction in each source database:
- ModelSEED rxn42434: O2 + Kaempferide + Reduced flavin = H2O + Formaldehyde + H+ + Flavin + Kaempferol
